Curated chemical-gene interactions, Comparative Toxicogenomics Database
Organism: organism not stated

Interactions in context:
- GSTO1 protein results in increased reduction of the compound (PMID 26496421)

Compound: S-(4-nitrophenacyl)glutathione (MeSH C527914)
